Compound: Bithionol
KEGG compound C07967

Properties:
* Formula: C12H6Cl4O2S
* Exact mass: 353.8843
* Mol weight: 356.05

Comment:
* Same as: D00802

Cross-references:
* CAS: 97-18-7
* PubChem: 10168
* PDB-CCD: B1T[PDBj]
* NIKKAJI: J4.438E
